neprilysin
KEGG ortholog K01389
Symbol: MME, CD10
EC: 3.4.24.11

Pathways
- Renin-angiotensin system (map04614)
- Hematopoietic cell lineage (map04640)
- Protein digestion and absorption (map04974)
- Alzheimer disease (map05010)

Diseases
- Spinocerebellar ataxia (SCA) (H00063)
- Charcot-Marie-Tooth disease (H00264)

Functional classification
- KEGG Orthology (KO) > Brite Hierarchies > Protein families: metabolism > Peptidases and inhibitors
- KEGG Orthology (KO) > Brite Hierarchies > Protein families: signaling and cellular processes > Exosome
- KEGG Orthology (KO) > Brite Hierarchies > Protein families: signaling and cellular processes > CD molecules
- Enzymes > 3. Hydrolases > 3.4  Acting on peptide bonds (peptidases) > 3.4.24  Metalloendopeptidases > 3.4.24.11  neprilysin
- Peptidases and inhibitors > Metallo peptidases > Family M13: neprilysin family
- Exosome > Exosomal proteins > Exosomal proteins of other body fluids (saliva and urine)
- CD molecules > Proteins

Genes in model organisms
- Homo sapiens (human): MME
- Mus musculus (house mouse): Mme
- Rattus norvegicus (rat): Mme

References
- Letarte M et al. Common acute lymphocytic leukemia antigen is identical to neutral endopeptidase. J Exp Med 168:1247-53 (1988) PMID:2971756
- Miners JS et al. Abeta-degrading enzymes in Alzheimer's disease. Brain Pathol 18:240-52 (2008) doi:10.1111/j.1750-3639.2008.00132.x
- Bai JP. Distribution of brush-border membrane peptidases along the rat intestine. Pharm Res 11:897-900 (1994) PMID:7937532
